Organisms with evidence: Rhodococcus erythropolis
Source: MetaCyc
The source copy stores no step order; order and directions below are inferred from shared metabolites.

Steps:
1. (4S)-limonene + NAD(P)H + H+ + oxygen => a (4S)-1,2-epoxymenth-8-ene + NAD(P)+ + H2O (EC 1.14.13.107)
   enzyme: (-)-(4S)-limonene 1,2-monooxygenase [Rhodococcus erythropolis], encoded by limB (Q9EUT9); cofactors: FAD
2. a (4S)-1,2-epoxymenth-8-ene + H2O => (1R,2R,4S)-limonene-1,2-diol (EC 3.3.2.8)
   enzyme: (4S)-limonene-1,2-epoxide hydrolase [Rhodococcus erythropolis], encoded by limA (Q9ZAG3); inhibited by valpromide (competitive), hexanamide (competitive), hexylamine (competitive); located in cytosol
3. (1R,2R,4S)-limonene-1,2-diol + a mycofactocinone => (1R,4S)-1-hydroxymenth-8-en-2-one + a mycofactocinol (EC 1.1.98.-)
   enzyme: (1R,2R,4S)-limonene-1,2-diol dehydrogenase [Rhodococcus erythropolis], encoded by limC (Q9RA05)
4. (1R,2R,4S)-limonene-1,2-diol + NAD+ => (1R,4S)-1-hydroxymenth-8-en-2-one + NADH + H+ (EC 1.1.1.297)
   no enzyme is linked to this step in the database
   follows step 2
5. (1R,4S)-1-hydroxymenth-8-en-2-one + NADPH + H+ + oxygen => (4S)-7-hydroxy-4-isoprenyl-7-methyl-2-oxo-oxepanone + NADP+ + H2O (EC 1.14.13.105)
   enzyme: (1R,4S)-1-hydroxy-2-oxolimonene monooxygenase, gene not recorded (protein monocyclic monoterpene ketone monooxygenase); cofactors: FAD; inhibited by Zn2+, Hg2+
   follows step 3
6. (4S)-7-hydroxy-4-isoprenyl-7-methyl-2-oxo-oxepanone => H+ + (3S)-3-isopropenyl-6-oxoheptanoate (spontaneous)
7. (3S)-3-isopropenyl-6-oxoheptanoate + coenzyme A + ATP => (3S)-3-isopropenyl-6-oxoheptanoyl-CoA + ADP + phosphate (EC 6.2.1.-)
   enzyme: (3S)-3-isopropenyl-6-oxoheptanoyl-CoA synthetase, gene not recorded

Genes (3): limB, limA, limC

This is the pathway limonene degradation II (L-limonene)

Identifier: PWY-5924
Synonyms: (-)-limonene degradation; (-)-(4S)-limonene degradation
Pathway class: Limonene Degradation
Expected taxonomic range: Bacteria
Key reactions: (4S)-limonene-1,2-epoxide hydrolase
